New insights into checkpoint inhibitor immunotherapy and its combined therapies in hepatocellular carcinoma: from mechanisms to clinical trials
New insights into checkpoint inhibitor immunotherapy and its combined therapies in hepatocellular carcinoma: from mechanisms to clinical trials. Haoer Jin, et al. Int J Biol Sci. 2022;18(7):2775-2794. PMC9066095, F3

M2 macrophage polarization related pathways. IL-4 activates Wnt/β-catenin signaling pathway in macrophages, resulting in up-regulation of c-Myc expression. C-Myc can promote M2 polarization. Long non-coding RNA LINC00662 up-regulated the expression of Wnt-3a by binding to miR-15a/16/107, activated Wnt/β-catenin signal, and promoted the proliferation and growth of liver cancer cells in vivo. Meanwhile, WNT3a induces M2 macrophage polarization by paracrine. Created with BioRender.com.

Text mining of the figure suggests these Homo sapiens genes: NDUFA13, LINC00662, WNT3A, CTNNB1
